2-hydroxy-3',5,5'-trimethoxychalcone
Homo sapiens, Comparative Toxicogenomics Database, MeSH C576975

2-hydroxy-3',5,5'-trimethoxychalcone results in increased cleavage of protein:
- BID, CASP2, CASP3, CASP7, CASP9, PARP1 (PMID 30408460)

2-hydroxy-3',5,5'-trimethoxychalcone results in increased expression of protein:
- CDKN1A, GADD45A, TP53 (PMID 30408460)

2-hydroxy-3',5,5'-trimethoxychalcone results in increased phosphorylation of protein:
- H2AX (PMID 30408460)

Interactions in context:
- Acetylcysteine inhibits the reaction [2-hydroxy-3',5,5'-trimethoxychalcone results in increased cleavage of BID protein] (PMID 30408460)
- Acetylcysteine inhibits the reaction [2-hydroxy-3',5,5'-trimethoxychalcone results in increased cleavage of CASP2 protein] (PMID 30408460)
- Acetylcysteine inhibits the reaction [2-hydroxy-3',5,5'-trimethoxychalcone results in increased cleavage of CASP7 protein] (PMID 30408460)
- benzyloxycarbonyl-valyl-alanyl-aspartic acid inhibits the reaction [2-hydroxy-3',5,5'-trimethoxychalcone results in increased cleavage of CASP7 protein] (PMID 30408460)
- Acetylcysteine inhibits the reaction [2-hydroxy-3',5,5'-trimethoxychalcone results in increased cleavage of CASP9 protein] (PMID 30408460)
- Acetylcysteine inhibits the reaction [2-hydroxy-3',5,5'-trimethoxychalcone results in increased phosphorylation of H2AX protein] (PMID 30408460)
- Acetylcysteine inhibits the reaction [2-hydroxy-3',5,5'-trimethoxychalcone results in increased cleavage of PARP1 protein] (PMID 30408460)
- benzyloxycarbonyl-valyl-alanyl-aspartic acid inhibits the reaction [2-hydroxy-3',5,5'-trimethoxychalcone results in increased cleavage of PARP1 protein] (PMID 30408460)
- Acetylcysteine inhibits the reaction [2-hydroxy-3',5,5'-trimethoxychalcone results in increased expression of TP53 protein] (PMID 30408460)

Effects on cell and tissue processes:
- 2-hydroxy-3',5,5'-trimethoxychalcone results in increased apoptotic process, in A549 Cells (PMID 30408460)
- 2-hydroxy-3',5,5'-trimethoxychalcone results in increased cellular response to DNA damage stimulus, in A549 Cells (PMID 30408460)
- 2-hydroxy-3',5,5'-trimethoxychalcone results in increased negative regulation of mitotic cell cycle, in A549 Cells (PMID 30408460)
- 2-hydroxy-3',5,5'-trimethoxychalcone results in increased reactive oxygen species biosynthetic process, in A549 Cells (PMID 30408460)
- Acetylcysteine inhibits the reaction [2-hydroxy-3',5,5'-trimethoxychalcone results in increased reactive oxygen species biosynthetic process], in A549 Cells (PMID 30408460)
